One subsystem of OptFlux repository model iBP722, a genome-scale metabolic model of an organism that the file does not name: 1 reaction and 1 gene.
The model file names no subsystems; reactions are grouped by the subsystem or pathway that their identifiers have in BiGG, VMH, KEGG or MetaCyc, so a group may be only a fragment of its pathway.

1. CTP:sn-glycerol-3-phosphate cytidylyltransferase, EC 2.7.7.39
   sn-Glycerol 3-phosphate + CTP ⇌ CDP-glycerol + Diphosphate  (cytosol)
   Genes: Asuc_0816

Subsystem: Teichoic acid biosynthesis